valine, leucine, isoleucine biosynthesis in an organism that the file does not name
Subsystem of OptFlux repository model iJK849, a genome-scale metabolic model of an organism that the file does not name. It holds 8 reactions.

reaction | equation | compartment | EC | gene rule | PMID
S2A: s2a | 2 pyr => s2acet2hbut + CO2 | cytosol | - | - | -
KARED1 | s2acet2hbut <=> 3h3me2oxpen | cytosol | - | - | -
KARED2 | 3h3me2oxpen + NADPH + H+ <=> NADP+ + dh3mpen | cytosol | - | - | -
DH3MPEN: dh3mpen | dh3mpen <=> 3met2oxp + H2O | cytosol | - | - | -
ILES: transferase | glu + 3met2oxp <=> ile + oxoglut | cytosol | - | - | -
S2A2: acetolactate synthase | pyr + 2oxobut => s2acet2hbut + CO2 | cytosol | - | - | -
LEUA_P | acca + H2O + 3me2oxobut => 2ipm + CoA + H+ | compartment p | - | - | -
LEUA: isopropylmalate synthetase | acca + H2O + 3me2oxobut => 2ipm + CoA + H+ | cytosol | - | - | -